MNXR158399: Carbonyl Reductase (NADPH)

Reaction: 5,12-dihydroxy-6,8,10,14-eicosatetraenoic acid + NADP(+) = NADPH + 5-oxo-(6E,8Z,11Z,14Z)-eicosatetraenoate
Not balanced or not checked.
Compounds:
- 5,12-dihydroxy-6,8,10,14-eicosatetraenoic acid (MNXM37877; chebi:175298), C20H32O4, charge 0, SMILES CCCCC/C=C/CC(O)/C=C/C=C/C=C/C(O)CCCC(=O)O
- NADP(+) (MNXM5; chebi:58349), C21H25N7O17P3, charge -3, SMILES NC(=O)C1=CC=C[N+]([C@@H]2O[C@H](COP(=O)([O-])OP(=O)([O-])OC[C@H]3O[C@@H](N4C=NC5=C4N=CN=C5N)[C@H](OP(=O)([O-])[O-])[C@@H]3O)[C@@H](O)[C@H]2O)=C1
- NADPH (MNXM738702; chebi:57783), C21H26N7O17P3, charge -4, SMILES NC(=O)C1=CN([C@@H]2O[C@H](COP(=O)([O-])OP(=O)([O-])OC[C@H]3O[C@@H](N4C=NC5=C4N=CN=C5N)[C@H](OP(=O)([O-])[O-])[C@@H]3O)[C@@H](O)[C@H]2O)C=CC1
- 5-oxo-(6E,8Z,11Z,14Z)-eicosatetraenoate (MNXM741577; chebi:65342), C20H29O3, charge -1, SMILES CCCCC/C=C\C/C=C\C/C=C\C=C\C(=O)CCCC(=O)[O-]

The same reaction in each source database:
- BiGG HMR_0980 (Carbonyl Reductase (NADPH)): H+ + Nicotinamide adenine dinucleotide phosphate - reduced + 5-oxo-(6E,8Z,11Z,14Z)-eicosatetraenoic acid = Nicotinamide adenine dinucleotide phosphate + 5,12-Dihydroxy-6,8,10,14-Eicosatetraenoic Acid
- VMH HMR_0980: Nicotinamide adenine dinucleotide phosphate + 5,12-Dihydroxy-6,8,10,14-Eicosatetraenoic Acid => h + Nicotinamide adenine dinucleotide phosphate - reduced + 5-oxo-(6E,8Z,11Z,14Z)-eicosatetraenoic acid
